ANK3: pathway-derived functional interactions
Reactome functional interaction network. Organism: Homo sapiens.

ANK3 is acted on by [expression control] HOXA9.
ANK3 is functionally linked, without direction, to [same complex, shared input] ACTR10, ACTR1A, ARCN1, ARF4, ARFGAP1, ARFGAP2, ARFGAP3, BET1, BET1L, CAPZA1, CAPZA2, CAPZA3, CAPZB, CD55, CD59, COG1, COG2, COG3, COG4, COG5, COG6, COG7, COG8, COPA, COPB1, COPB2, COPE, COPG1, COPG2, COPZ1, COPZ2, DCTN1, DCTN2, DCTN3, DCTN4, DCTN5, DCTN6, DYNC1H1, DYNC1I1, DYNC1I2, DYNC1LI1, DYNC1LI2, DYNLL1, DYNLL2, FOLR1, GBF1, GOLGA2, GOLGB1, GORASP1, GOSR1, GOSR2, INS, KDELR1, RAB1B, SPTA1, SPTAN1, SPTB, SPTBN1, SPTBN2, SPTBN4, SPTBN5, STX5, TMED10, TMED2, TMED3, TMED7, TMED9, TMEM115, USO1, YKT6.